elloramycin biosynthesis

Organisms with evidence: Streptomyces olivaceus, Streptomyces venezuelae ATCC 10712, Streptomyces glaucescens
Source: MetaCyc
The source copy stores no step order; order and directions below are inferred from shared metabolites.

Reaction steps:
1. acetyl-CoA + 9 malonyl-CoA + H2O + 8 H+ => 3,5,7,9,11,13,15,17,19-nonaoxoicosanoate + 10 coenzyme A + 9 CO2 (EC 2.3.1; RXN-11975)
   enzyme: elloramycin polyketide synthase [Streptomyces olivaceus], encoded by elmM (A8KQY0) + elmL (A8KQX7) + elmK (A8KQX2)
   enzyme: jadomycin polyketide synthase [Streptomyces venezuelae], encoded by jadC (Q56165) + jadB (Q56164) + jadA (Q56163)
   enzyme: jadomycin polyketide synthase [Streptomyces glaucescens], encoded by tcmK (P16538), tcmL (P16539), tcmM (P12884)
2. 3,5,7,9,11,13,15,17,19-nonaoxoicosanoate => 3,5-dioxo-6-[4,5,7-trihydroxy-3-(3-oxobutanoyl)naphthalen-2-yl]hexanoate + 2 H2O (EC 4.2.1; RXN-15413)
   enzyme: tetracenomycin aromatase [Streptomyces glaucescens], encoded by tcmN (P16559)
   enzyme: elloramycin aromatase [Streptomyces olivaceus], encoded by elmNI (A8KQY4)
3. 3,5-dioxo-6-[4,5,7-trihydroxy-3-(3-oxobutanoyl)naphthalen-2-yl]hexanoate => tetracenomycin F2 + H2O (EC 4.2.1; RXN-15412)
   enzyme: tetracenomycin third ring cyclase [Streptomyces glaucescens], encoded by tcmJ (P16558)
   enzyme: elloramycin third ring cyclase [Streptomyces olivaceus], encoded by elmJ (Q9L4X8)
4. tetracenomycin F2 => tetracenomycin F1 + H2O (EC 4.2.1.154; RXN-15056)
   enzyme: tetracenomycin F2 cyclase, gene not recorded
   enzyme: tetracenomycin F2 cyclase [Streptomyces glaucescens], encoded by tcmI (P39890)
   enzyme: ElmI [Streptomyces olivaceus], encoded by elmI (A8KQW5)
5. tetracenomycin F1 + oxygen => tetracenomycin D3 + H2O + H+ (EC 1.13.12.21; RXN-14695)
   enzyme: tetracenomycin F1 monooxygenase [Streptomyces glaucescens], encoded by tcmH (P39889)
   enzyme: tetracenomycin F1 monooxygenase [Streptomyces olivaceus], encoded by elmH (Q9L4Y0)
6. S-adenosyl-L-methionine + tetracenomycin D3 => tetracenomycin B3 + S-adenosyl-L-homocysteine (EC 2.1.1.-; RXN-15409)
   enzyme: tetracenomycin D3 3-O-methyltransferase [Streptomyces olivaceus], encoded by elmNII (A8KQY8)
   enzyme: tetracenomycin D3 3-O-methyltransferase [Streptomyces glaucescens], encoded by tcmN (P16559)
7. S-adenosyl-L-methionine + tetracenomycin B3 => tetracenomycin B2 + S-adenosyl-L-homocysteine (EC 2.1.1.-; RXN-15408)
   enzyme: tetracenomycin B3 9-O-methyltransferase [Streptomyces olivaceus], encoded by elmP (A8KQZ3)
8. tetracenomycin B2 + 2 oxygen + 2 NADPH + 2 H+ => 8-demethyltetracenomycin C + H2O + 2 NADP+ (EC 1.14.13.200; RXN-15407)
   enzyme: tetracenomycin B2  oxygenase [Streptomyces olivaceus], encoded by elmG (Q9L4Y1)
9. 8-demethyltetracenomycin C + dTDP-β-L-rhamnose => 8-demethyl-8-α-L-rhamnosyl-tetracenomycin C + dTDP + H+ (EC 2.4.1.331; RXN-15406)
   enzyme: 8-demethyltetracenomycin C rhamnosyltransferase [Streptomyces olivaceus], encoded by elmGT (Q9F2F9)
10. S-adenosyl-L-methionine + 8-demethyl-8-α-L-rhamnosyl-tetracenomycin C => 8-demethyl-8-(2-O-methyl-α-L-rhamnosyl)-tetracenomycin C + S-adenosyl-L-homocysteine + H+ (EC 2.1.1.305; RXN-15405)
   enzyme: 8-demethyl-8-α-L-rhamnosyl tetracenomycin-C 2'-O-methyltransferase [Streptomyces olivaceus], encoded by elmMI (Q9AJU2)
11. S-adenosyl-L-methionine + 8-demethyl-8-(2-O-methyl-α-L-rhamnosyl)-tetracenomycin C => 8-demethyl-8-(2,3-O-dimethyl-α-L-rhamnosyl)-tetracenomycin C + S-adenosyl-L-homocysteine + H+ (EC 2.1.1.306; RXN-15404)
   enzyme: 8-demethyl-8-(2-methoxy-α-L-rhamnosyl)-tetracenomycin-C 3'-O-methyltransferase [Streptomyces olivaceus], encoded by elmMII (Q9AJU1)
12. S-adenosyl-L-methionine + 8-demethyl-8-(2,3-O-dimethyl-α-L-rhamnosyl)-tetracenomycin C => 12-demethyl-elloramycin + S-adenosyl-L-homocysteine + H+ (EC 2.1.1.307; RXN-15403)
   enzyme: 8-demethyl-8-(2,3-dimethoxy-α-L-rhamnosyl)-tetracenomycin-C 4'-O-methyltransferase [Streptomyces olivaceus], encoded by elmMIII (Q9AJU0)
13. S-adenosyl-L-methionine + 12-demethyl-elloramycin => elloramycin + S-adenosyl-L-homocysteine + H+ (EC 2.1.1.-; RXN-15402)
   enzyme: 12-demethyl-elloramycin C12a O-methyltransferase [Streptomyces olivaceus], encoded by elmD (A8KQU1)

Genes (25): elmM, elmL, elmK, jadC, jadB, jadA, tcmK, tcmL, tcmM, tcmN, elmNI, tcmJ, elmJ, tcmI, elmI, tcmH, elmH, elmNII, elmP, elmG, elmGT, elmMI, elmMII, elmMIII, elmD

Identifier: PWY-7483
Pathway class: Antibiotic Biosynthesis
Expected taxonomic range: Actinobacteria
